RhBG-kAE1-ankyrin-G complex
Homo sapiens, CORUM

Cell line: Kidney epithelial cells
Purification: affinity chromatography technology
Reference: PMID 25616663

Subunits (3):
- SLC4A1 (solute carrier family 4 member 1 (Diego blood group)): Band 3 anion transport protein
- RHBG (Rh family B glycoprotein): Ammonium transporter Rh type B
- ANK3 (ankyrin 3): Ankyrin-3
